H2AFV: innate immunity interactions
Curated in InnateDB. Organism: Homo sapiens.

H2AFV interacts with EGR1 (physical association; H2AFV dna). chromatin immunoprecipitation assay, monocyte, peripheral blood, PMID 19374776